Relations of Homo sapiens LPCAT3 in Comparative Toxicogenomics Database, through Pathway Commons
Pathway Commons computed the links between genes from records about chemicals. Many just mean that two genes share a chemical or a treatment in the cited papers.

LPCAT3 has its expression controlled by PPARG [PMID 16197558].
LPCAT3 is affected by 17beta-estradiol [PMID 20660070]; 4,4'-sulfonyldiphenol [PMID 27685785]; Bisphenol B [PMID 34186270]; CGP 52608 [PMID 28238834]; N(alpha)-methyl-L-tryptophan [PMID 31054353]; O-methyleugenol [PMID 32234424]; aflatoxin B1 [PMID 20106945, 27153756]; benzo[a]pyrene [PMID 19770486, 20106945, 32234424]; bisphenol A [PMID 25181051, 29275510]; ciglitazone [PMID 16197558]; cisplatin [PMID 27392435]; cobalt dichloride [PMID 19320972]; copper(II) sulfate [PMID 19549813]; cyclosporin A [PMID 20106945]; dexamethasone [PMID 25047013]; fenofibrate [PMID 25572481]; isotretinoin [PMID 20436886]; ivermectin [PMID 32959892]; paracetamol [PMID 22230336, 29067470, 33387578]; progesterone [PMID 20660070]; silicon dioxide [PMID 25351596]; temozolomide [PMID 31758290]; tert-butyl hydroperoxide [PMID 15336504]; trichostatin A [PMID 28542535]; valproic acid [PMID 17292431, 21427059, 23179753, 24489787, 25979313].
LPCAT3 is in a complex with RORA.